Ubiquitin carboxyl-terminal hydrolase 32 (gene USP32, UniProt Q8NFA0, HMDBP10130, locus 17q23.3); also called Deubiquitinating enzyme 32, Renal carcinoma antigen NY-REN-60, Ubiquitin thiolesterase 32, Ubiquitin-specific-processing protease 32

Organism: Homo sapiens
Type: enzyme
EC: 3.4.19.12
Location: Membrane; Golgi apparatus; Lipid-anchor (Potential)
General function: Involved in calcium ion binding
Specific function: Thiol-dependent hydrolysis of ester, thioester, amide, peptide and isopeptide bonds formed by the C- terminal Gly of ubiquitin (a 76-residue protein attached to proteins as an intracellular targeting signal)
Domains: UCH (PF00443), DUF1055 (PF06337)

Associated metabolites:
Water

Gene Ontology:
Function: cation binding; ubiquitin thiolesterase activity; thiolester hydrolase activity; calcium ion binding; hydrolase activity; catalytic activity; binding; hydrolase activity, acting on ester bonds; metal ion binding; ion binding
Process: metabolic process; catabolic process; macromolecule catabolic process; cellular macromolecule catabolic process; modification-dependent macromolecule catabolic process; modification-dependent protein catabolic process; ubiquitin-dependent protein catabolic process

References:
PMID 18669648, PMID 19690332, PMID 17081983, PMID 19413330, PMID 10508479, PMID 12604796, PMID 17411337, PMID 20549504